piperkadsin A
Homo sapiens, Comparative Toxicogenomics Database, MeSH C511673

Effects on cell and tissue processes:
- piperkadsin A inhibits the reaction [Tetradecanoylphorbol Acetate results in increased positive regulation of reactive oxygen species biosynthetic process], in Neutrophils (PMID 16724856)
